Curated chemical-gene interactions, Comparative Toxicogenomics Database
Organism: Mus musculus

The compound results in increased activity of protein:
- Gpr17 (PMID 18974869)

Effects on cell and tissue processes:
- [1,3-butadiene affects carbohydrate metabolic process] which results in increased abundance of the compound, in Lung (PMID 34648870)
- [2,3,7,8-tetrachlorodibenzofuran affects carbohydrate metabolic process] which results in increased abundance of the compound, in Liver (PMID 39140734)
- celastrol inhibits the reaction [[Dietary Fats affects glycogen metabolic process] which results in decreased abundance of the compound], in Quadriceps Muscle (PMID 35679966)
- [Dietary Fats affects glycogen metabolic process] which results in decreased abundance of the compound, in Quadriceps Muscle (PMID 35679966)
- [[Glucose co-treated with imeglimin] affects pyrimidine nucleotide metabolic process] which results in decreased abundance of the compound, in Islets of Langerhans (PMID 40638403)
- [triptolide affects regulation of metabolic process] which results in decreased abundance of the compound, in Liver (PMID 32835833)

Compound: Uridine Diphosphate Glucose (MeSH D014532)
